Organism: Homo sapiens
EC: 1.14.14.1
Location: Endoplasmic reticulum membrane; Single-pass membrane protein; Microsome membrane
General function: Secondary metabolites biosynthesis, transport and catabolism
Specific function: Hydroxylates arachidonic acid (20:4n-6) to (18R)-hydroxyarachidonate. Shows little activity against prostaglandin (PG) D2, PGE1, PGE2, PGF2alpha, and leukotriene B4. Catalyzes omega-2 and omega-3-hydroxylation of PGH1 and PGH2. Catalyzes epoxidation of 4,7,10,13,16,19-(Z)-docosahexaenoic acid (22:6n-3) and 7,10,13,16,19-(Z)-docosapentaenoic acid (22:5n-3) and omega-3-hydroxylation of 4,7,10,13,16-(Z)-docosapentaenoic acid (22:5n-6). Catalyzes hydroxylation of PGI2 and carbaprostacyclin.
Domains: p450 (PF00067)

Reactions
RH+reduced flavoprotein + Oxygen = ROH+oxidized flavoprotein + Water (experimental data)
reaction R03866 (experimental data)
reaction R07041 (experimental data)

Associated metabolites
Heme; Oxygen; Water; Leukotriene B4; NADPH; Hydrogen Ion; 20-Hydroxy-leukotriene B4; NADP; Arachidonic acid; 20-Hydroxyeicosatetraenoic acid

Pathways
Acetaminophen  Action Pathway (SMP00710); Acetylsalicylic Acid Action Pathway (SMP00083); Antipyrine Action Pathway (SMP00692); Antrafenine Action Pathway (SMP00693); Arachidonic Acid Metabolism (SMP00075); Arachidonic acid metabolism (map00590); Bromfenac Action Pathway (SMP00102); Carprofen Action Pathway (SMP00694); Celecoxib Action Pathway (SMP00096); Diclofenac Action Pathway (SMP00093); Diflunisal Action Pathway (SMP00289); Etodolac Action Pathway (SMP00084); Etoricoxib Action Pathway (SMP00695); Fenoprofen Action Pathway (SMP00696); Flurbiprofen Action Pathway (SMP00697); Ibuprofen Action Pathway (SMP00086); Indomethacin Action Pathway (SMP00104); Ketoprofen Action Pathway (SMP00085); Ketorolac Action Pathway (SMP00098); Leukotriene C4 Synthesis Deficiency (SMP00353); Lornoxicam Action Pathway (SMP00700); Lumiracoxib Action Pathway (SMP00699); Magnesium salicylate Action Pathway (SMP00698); Mefenamic Acid Action Pathway (SMP00109); Meloxicam Action Pathway (SMP00106); Nabumetone Action Pathway (SMP00114); Naproxen Action Pathway (SMP00120); Nepafenac Action Pathway (SMP00702); Oxaprozin Action Pathway (SMP00113); Phenylbutazone Action Pathway (SMP00701); Piroxicam Action Pathway (SMP00077); Rofecoxib Action Pathway (SMP00087); Salicylate-sodium Action Pathway (SMP00708); Salicylic Acid Action Pathway (SMP00709); Salsalate Action Pathway (SMP00707); Sulindac Action Pathway (SMP00094); Suprofen Action Pathway (SMP00101); Tenoxicam Action Pathway (SMP00706); Tiaprofenic Acid Action Pathway (SMP00705); Tolmetin Action Pathway (SMP00704); Trisalicylate-choline Action Pathway (SMP00703); Valdecoxib Action Pathway (SMP00116)

Gene Ontology
Biological process: xenobiotic metabolic process; prostaglandin metabolic process
Cellular component: integral to membrane; endoplasmic reticulum membrane
Function: heme binding; cation binding; metal ion binding; binding; catalytic activity; ion binding; transition metal ion binding; oxidoreductase activity; electron carrier activity; iron ion binding; monooxygenase activity
Molecular function: alkane 1-monooxygenase activity; aromatase activity; heme binding; iron ion binding; electron carrier activity
Process: oxidation reduction; metabolic process

References
PMID 10405341, PMID 10791960, PMID 12464258, PMID 16112640, PMID 15789615

Protein: Cytochrome P450 4F8 (gene CYP4F8, UniProt P98187, HMDBP01564, locus 19p13.1); also called CYPIVF8